MNXR203274: reaction in the MetaNetX namespace

Reaction: S-adenosyl-L-homocysteine + N,N-dimethyl-3,4-dihydroxy-5-methoxyphenethylamine + H(+) = S-adenosyl-L-methionine + N-methyl-3,4-dihydroxy-5-methoxyphenethylamine
Mass and charge balanced.
Compounds:
- S-adenosyl-L-homocysteine (MNXM1102167; chebi:57856), C14H20N6O5S, charge 0, SMILES NC1=NC=NC2=C1N=CN2[C@@H]1O[C@H](CSCC[C@H]([NH3+])C(=O)[O-])[C@@H](O)[C@H]1O
- N,N-dimethyl-3,4-dihydroxy-5-methoxyphenethylamine (MNXM1411836; chebi:231776), C11H18NO3, charge 1, SMILES COC1=CC(CC[NH+](C)C)=CC(O)=C1O
- H(+) (MNXM1; mnx:PROTON), H, charge 1, SMILES [H+]
- S-adenosyl-L-methionine (MNXM1363767; chebi:59789), C15H23N6O5S, charge 1, SMILES C[S+](CC[C@H]([NH3+])C(=O)[O-])C[C@H]1O[C@@H](N2C=NC3=C2N=CN=C3N)[C@H](O)[C@@H]1O
- N-methyl-3,4-dihydroxy-5-methoxyphenethylamine (MNXM1411835; chebi:231775), C10H16NO3, charge 1, SMILES C[NH2+]CCC1=CC(O)=C(O)C(OC)=C1

The same reaction in each source database:
- Rhea 81015: N-methyl-3,4-dihydroxy-5-methoxyphenethylamine + S-adenosyl-L-methionine = N,N-dimethyl-3,4-dihydroxy-5-methoxyphenethylamine + S-adenosyl-L-homocysteine + H(+)
